Pathway figure: BRCA1 mutations in high-grade serous ovarian cancer are associated with proteomic changes in DNA repair, splicing, transcription regulation and signaling
Paper: BRCA1 mutations in high-grade serous ovarian cancer are associated with proteomic changes in DNA repair, splicing, transcription regulation and signaling. Melissa Bradbury, et al. Sci Rep. 2022;12:4445. PMC8924168, F5
Automatic matches of the figure's words to Homo sapiens gene names (unchecked): BRCA1, MTOR, NDRG1, PFKFB3, LIPE, BCL10, PRKAB2, BARD1, FASN, ERBB2, IRS2, TNS1, RPTOR, GYS1, BAD, SHC1, BCL3, RPS6KB2, RBM10, SCAF11, PNISR, WAC, SRSF7, PLEC, SRSF6, SRRT, NAA10, ACIN1, NOP14, RPLP0, NSUN2, PRPF40A, THRAP3, RPS17, RPLP2, SP100, PML, HDAC7, TCF20, AEBP2, UBAP2L, DAXX, PHC3, ATRX, CDYL, IWS1, CHD2, PNKP, MDC1, CDK12, BRAP, CCNY, SSRP1, MCM6, BACH1, RAD9A

Caption: BRCA1-dependent phosphorylation signaling events and subcellular localization in ovarian cancer. (A) Functional network analysis of the regulated phosphorylated proteins identified in our study (nodes with black label) and their interacting proteins (nodes with grey label) (q-value < 0.05). The edges represent known protein–protein interactions based on the InWeb_IM database (interaction score > 0.9) and visualized with Cytoscape (ClusterOne plugin). RNA splicing, p < 0.001; translation, p < 0.001; DNA repair, p = 0.002; chromatin remodeling, p = 0.007; PI3K/AKT/mTOR pathway, p = 0.009 (one-tail Mann–Whitney U test). (B) Schematic representation of BRCA1 subcellular compartmentalization in BRCA1wt and BRCA1mut tumors. Changes in subcellular localization may be caused by changes in protein shuttling and import into the nucleus, thus reflecting in differential cellular signaling events in ovarian cancer tumors.
